Reaction: 3alpha-hydroxy-5beta-pregnane-20-one:NADP+ oxidoreductase (B-specific)
KEGG reaction R04846

## Equation
Pregnanolone + NADP+ <=> 5beta-Pregnane-3,20-dione + NADPH + H+

## Compounds
NADPH (C00005, C21H30N7O17P3)
NADP+ (C00006, C21H29N7O17P3)
H+ (C00080, H)
5beta-Pregnane-3,20-dione (C05479, C21H32O2)
Pregnanolone (C05480, C21H34O2)

## Substrate-product pairs
NADPH / NADP+ (RC00001)
5beta-Pregnane-3,20-dione / Pregnanolone (RC00144)

## Pathways
Steroid hormone biosynthesis (map00140)
Metabolic pathways (map01100)

## Enzymes
3alpha-hydroxysteroid 3-dehydrogenase (Si-specific) (EC 1.1.1.50)

## Orthologs
3alpha-hydroxysteroid 3-dehydrogenase / chlordecone reductase (AKR1C4, K00037): human AKR1C4
